Relations of Homo sapiens TMEM250 in Comparative Toxicogenomics Database, through Pathway Commons

TMEM250 is affected by 2-deoxy-D-glucose [PMID 33770205]; aflatoxin B1 [PMID 30157460]; avobenzone [PMID 31016361]; benzo[a]pyrene [PMID 27901495]; benzo[e]pyrene [PMID 30157460]; bisphenol A [PMID 31601247]; bleomycin A2 [PMID 33770205]; cadmium dichloride [PMID 26472689]; camptothecin [PMID 33770205]; cisplatin [PMID 27594783]; doxorubicin [PMID 29803840]; fulvestrant [PMID 31601247]; gallic acid [PMID 34408198]; hydroxyurea [PMID 33770205]; iron dichloride [PMID 35984750]; methapyrilene [PMID 30157460]; paracetamol [PMID 29067470]; valproic acid [PMID 29154799].